# UDP-N-acetyl-D-galactosamine + Globoside <=> UDP + Forssman antigen
KEGG reaction R05965

Equation
UDP-N-acetyl-D-galactosamine + Globoside <=> UDP + Forssman antigen

Pathways
* Glycosphingolipid biosynthesis - globo and isoglobo series (map00603)
* Metabolic pathways (map01100)

Enzymes
* globoside alpha-N-acetylgalactosaminyltransferase (EC 2.4.1.88)

Orthologs
* globoside alpha-N-acetylgalactosaminyltransferase (GBGT1, K00722): human GBGT1

Comment
* Same as: R04182
